# NDUFAB1
Organism: Homo sapiens
Identifier: O14561
Protein name: Acyl carrier protein, mitochondrial

Regulation collected from pathway and interaction resources:
- Transcription factors without a cited paper, each regulates transcription of NDUFAB1: E2F1 [ARACNe-GTEx, PAZAR, RegNetwork, TRED, DoRothEA confidence A]
- Binding partners, no direction known: SLIRP [HINT, HuRI, IntAct; PMID 28892042, 32296183]

Intercellular roles and location: intracellular